Receptor: CD33
Organism: Homo sapiens
Protein name: Myeloid cell surface antigen CD33

Ligands in cell-cell communication lists:
C1QA (Complement C1q subcomponent subunit A): listed by ConnectomeDB2025, ICELLNET v2, LIANA consensus, NicheNet v2, connectomeDB2020; Innate immune; secreted ligand; PMID 28325905
C1QB (Complement C1q subcomponent subunit B): listed by ConnectomeDB2025, LIANA consensus, NicheNet v2, connectomeDB2020; secreted ligand; PMID 28325905
LGALS3BP (Galectin-3-binding protein): listed by CellTalkDB, LIANA consensus, NicheNet v2; PMID 25320078
FCAR (Immunoglobulin alpha Fc receptor): listed by Cellinker (via LIANA), NicheNet v2
LEP (Leptin): listed by NicheNet v1, Qiao 2014; predicted
LILRB2 (Leukocyte immunoglobulin-like receptor subfamily B member 2): listed by Cellinker (via LIANA), NicheNet v2
SIGLEC14 (Sialic acid-binding Ig-like lectin 14): listed by Cellinker (via LIANA), NicheNet v2
SIGLEC15 (Sialic acid-binding Ig-like lectin 15): listed by Cellinker (via LIANA), NicheNet v2
SIGLEC5 (Sialic acid-binding Ig-like lectin 5): listed by Cellinker (via LIANA), NicheNet v2
SIGLEC7 (Sialic acid-binding Ig-like lectin 7): listed by Cellinker (via LIANA), NicheNet v2
SIGLEC8 (Sialic acid-binding Ig-like lectin 8): listed by Cellinker (via LIANA), NicheNet v2
SIGLEC9 (Sialic acid-binding Ig-like lectin 9): listed by Cellinker (via LIANA), NicheNet v2
C1QC (Complement C1q subcomponent subunit C): listed by ConnectomeDB2025; PMID 28325905
KIRREL3 (Kin of IRRE-like protein 3): listed by NicheNet v2
S100A9 (Protein S100-A9): listed by ConnectomeDB2025; PMID 24216507